Drug: Trilostane (JAN/USAN)
KEGG drug D01180
Also called: Desopan (TN); Modrenal (TN)

Properties
Formula: C20H27NO3
Exact mass: 329.1991
Mol weight: 329.43

Efficacy
Antisecretory (hormone), Adrenocortical hormone biosynthesis inhibitor

Targets
HSD3B

Pathways of the targets
Steroid hormone biosynthesis (hsa00140)
Aldosterone synthesis and secretion (hsa04925)
Cushing syndrome (hsa04934)

Networks
Steroid hormone biosynthesis (nt06019)

Classification
Anatomical Therapeutic Chemical (ATC) classification > H SYSTEMIC HORMONAL PREPARATIONS, EXCL. SEX HORMONES AND INSULINS > H02 CORTICOSTEROIDS FOR SYSTEMIC USE > H02C ANTIADRENAL PREPARATIONS > H02CA Anticorticosteroids > H02CA01 Trilostane
Therapeutic category of drugs in Japan > 2  Agents affecting individual organs > 24  Hormones > 249  Miscellaneous > 2499  Others
Target-based classification of drugs > Enzymes > Oxidoreductases (EC1) > Dehydrogenases > HSD3B

Comment
Androstene derivative
Same as: C12580
Therapeutic category: 2499
ATC code: H02CA01
Product: D01180<JP>

Cross-references
CAS: 13647-35-3
PubChem: 7848243
ChEBI: 32260
LigandBox: D01180
J-GLOBAL: J108.016D
